iMM1415: Cysteine Metabolism
Organism: Mus musculus
19 reactions and 9 genes.

1. 2-Aminoacrylate sulfotransferase (2AMACSULT)
   2-Aminoacrylate + NADPH + 3'-Phosphoadenylyl sulfate => L-Cysteate + NADP+ + Adenosine 3',5'-bisphosphate  (cytosol)
   MetaNetX MNXR94779

2. L-Cysteate:2-oxoglutarate aminotransferase (LCYSTAT), EC 2.6.1.1
   L-Cysteate + 2-Oxoglutarate <=> 3-Sulfopyruvate + L-Glutamate  (cytosol)
   Genes: Got1
   KEGG R02433; MetaNetX MNXR95161

3. L-sulfolactate dehydrogenase (NAD+) (SLDx), EC 1.1.1.310
   NAD+ + Sl L c <=> 3-Sulfopyruvate + H+ + NADH  (cytosol)
   Genes: Mdh1 or Mdh1b
   Rhea 28197, 28195; KEGG R05693; MetaNetX MNXR104442

4. Cysteine transaminase (CYSTA), EC 2.6.1.3, 2.6.1.1
   2-Oxoglutarate + L-Cysteine <=> L-Glutamate + Mercaptopyruvate  (cytosol)
   Genes: Got1
   Rhea 17444, 17442; KEGG R00896, R00895; MetaNetX MNXR96990

5. 3-mercaptopyruvate sulfurtransferase (MCPST), EC 2.8.1.2
   Hydrogen cyanide + Mercaptopyruvate => H+ + Pyruvate + Thiocyanate  (cytosol)
   Genes: Mpst
   Rhea 21741, 21740; KEGG R03106; MetaNetX MNXR138585

6. 3-sulfino-alanine transaminase (irreversible) (3SALATAi), EC 2.6.1.1
   3-Sulfino-L-alanine + 2-Oxoglutarate + H+ => 3-Sulfinopyruvate + L-Glutamate  (cytosol)
   Genes: Got1
   MetaNetX MNXR94980

7. 3-sulfinopyruvate hydrolase (spotaneous reaction) (3SPYRSP), EC 3.13.1
   3-Sulfinopyruvate + H2O => H+ + Pyruvate + Sulfite  (cytosol)
   MetaNetX MNXR94981

8. Sulfite oxidase (SULFOX), EC 1.8.2.1
   2 Ferricytochrome c [mitochondria] + H2O [cytosol] + Sulfite [cytosol] => 2 Ferrocytochrome C [mitochondria] + 2 H+ [cytosol] + Sulfate [cytosol]
   Genes: Suox
   MetaNetX MNXR138844

9. 3-sulfino-alanine transaminase (irreversible), mitochondrial (3SALATAim), EC 2.6.1.1
   3-Sulfino-L-alanine + 2-Oxoglutarate + H+ => 3-Sulfinopyruvate + L-Glutamate  (mitochondria)
   Genes: Got2
   MetaNetX MNXR94980

10. 3-sulfinopyruvate hydrolase (spotaneous reaction), mitochondrial (3SPYRSPm), EC 3.13.1
   3-Sulfinopyruvate + H2O => H+ + Pyruvate + Sulfite  (mitochondria)
   MetaNetX MNXR94981

11. L-Cysteine:2-oxoglutarate aminotransferase (CYSTAm), EC 2.6.1.3, 2.6.1.1
   2-Oxoglutarate + L-Cysteine <=> L-Glutamate + Mercaptopyruvate  (mitochondria)
   Genes: Got2
   Rhea 17444, 17442; KEGG R00896, R00895; MetaNetX MNXR96990

12. Aspartate aminotransferase, cysteate forming, mitochondria (LCYSTATm), EC 2.6.1.1
   L-Cysteate + 2-Oxoglutarate <=> 3-Sulfopyruvate + L-Glutamate  (mitochondria)
   Genes: Got2
   KEGG R02433; MetaNetX MNXR95161

13. L-sulfolactate dehydrogenase (NAD+), mitochondrial (SLDxm), EC 1.1.1.310
   NAD+ + Sl L c <=> 3-Sulfopyruvate + H+ + NADH  (mitochondria)
   Genes: Mdh2
   Rhea 28197, 28195; KEGG R05693; MetaNetX MNXR104442

14. Glutathione:cystine oxidoreductase (CYSGLTH), EC 1.8.4.4
   L Cystine C6H12N2O4S2 + 2 Reduced glutathione <=> 2 L-Cysteine + Oxidized glutathione  (cytosol)
   KEGG R01113; MetaNetX MNXR96999

15. 3-mercaptolactate:cysteine reductase (MCLACCYSR)
   L-Cysteine + 3-Mercaptolactate + NAD+ => H+ + 3-mercaptolactate-cysteine disulfide + NADH  (cytosol)
   MetaNetX MNXR101418

16. L-Cystine Lysteine-lyase (deaminating) (CYSLYSL), EC 4.4.1.8, 4.4.1.1
   L Cystine C6H12N2O4S2 + H2O => Ammonium + Pyruvate + Thiocysteine  (cytosol)
   Rhea 24928, 24929; KEGG R02408; MetaNetX MNXR96943

17. Cystathionine g lyase (CYSTGL), EC 4.4.1.1
   L-Cystathionine + H2O => 2-Oxobutanoate + L-Cysteine + Ammonium  (cytosol)
   Genes: Cth or Cth
   Rhea 14008, 14006; KEGG R01001; MetaNetX MNXR97012

18. Cyanide sulfurtransferase, mitochondrial (CYANSTm), EC 2.8.1.1
   Hydrogen cyanide + Thiosulfate => H+ + Sulfite + Thiocyanate  (mitochondria)
   Genes: Tst
   Rhea 16883, 16884; KEGG R01931; MetaNetX MNXR138187

19. L-sulfolactate transport (cytosol to extracellular) (SLDt)
   Sl L c [cytosol] => Sl L c [extracellular space]
   MetaNetX MNXR104441

Genes: Got1, Got2, Cth, Tst, Mpst, Mdh1, Mdh1b, Mdh2, Suox